NrdR regulon
Nocardioides sp. JS614, RegPrecise 3

Biological process: Deoxyribonucleotide biosynthesis
Effector: Deoxyribonucleotides
Regulator family: NrdR
Regulator locus tag: Noca_3812
Regulog: NrdR - Frankineae/Propionibacterineae/Pseudonocardiaceae
Regulator type: Transcription factor
Regulation mode: repressor
Size: 2 genes in 1 operons
Method: comparative genomics reconstruction; positions are relative to the first gene's start codon

Regulated operons:
- nrdR-nrdJ. Site: CCACTACATCTAGTAC at -201 (score 5). Genes: nrdR (Noca_3812): Ribonucleotide reductase transcriptional regulator NrdR; nrdJ (Noca_3811): Ribonucleotide reductase of class II (coenzyme B12-dependent) (EC 1.17.4.1) @ intein-containing.
